A human gene variant entry

Variations
mutations; OmimVar: 601785

Networks
N-Glycan biosynthesis (nt06015)

Diseases
Congenital disorders of glycosylation type I (H00118)

Name of this variant: PMM2 deficiency
KEGG variant 5373v1, Homo sapiens
Type: Loss of function
Gene: PMM2  phosphomannomutase 2

References
Vals MA et al. Three families with mild PMM2-CDG and normal cognitive development. Am J Med Genet A 173:1620-1624 (2017) PMID:28425223
